MNXR170256: guanine phosphate-protein transferase

Reaction: L-tyrosyl-[protein] + GTP = O-(5'-guanylyl)-L-tyrosyl-[protein] + diphosphate
Not balanced or not checked.
EC numbers: 2.7.7.n6 (guanine phosphate-protein transferase)

The same reaction in each source database:
- Rhea 54296: L-tyrosyl-[protein] + GTP = O-(5'-guanylyl)-L-tyrosyl-[protein] + diphosphate
